GA
KEGG compound C11484

Properties
* Formula: C17H19N3O2
* Exact mass: 297.1477
* Mol weight: 297.35

Cross-references
* PubChem: 13654
* ChEBI: 5206
